Pathway figure: Adipose-derived stem cell-drug synergy map
Paper: Targeting adipose remodeling: Synergistic mechanisms of drugs and adipose-derived stem cells in obese type 2 diabetes mellitus. Cheng Luo, et al. World J Stem Cells. 2025 Nov 26;17(11). PMC12679234, F4

Caption: Adipose-derived stem cell-drug synergy map. Adipose-derived stem cell secretome/extracellular vesicles target drug-action pathways to improve vascular, metabolic, and anti-inflammatory outcomes. Mechanistic intersections whereby adipose-derived stem cell (ADSC) secretome/extracellular vesicles (EVs) augment and complement conventional agents. Metformin (adenosine monophosphate-activated protein kinase) cooperates with ADSC-EV-delivered miR-126 to enhance vascular endothelial growth factor → phosphoinositide 3-kinase/protein kinase B → endothelial nitric oxide synthase signaling and improve endothelial function. Glucagon-like peptide-1 receptor agonist (cyclic adenosine monophosphate/protein kinase A → cyclic adenosine monophosphate response element-binding protein) aligns with ADSC-driven adenosine monophosphate-activated protein kinase/sirtuin-1 → peroxisome proliferator-activated receptor γ coactivator-1α → PR domain zinc finger protein 16/uncoupling protein-1 programs to promote beiging, mitochondrial repair, and fatty-acid oxidation, reducing ceramide/diacylglycerol lipotoxicity. The hemodynamic/anti-inflammatory effects of sodium-glucose cotransporter-2 inhibitors combine with EV miR-146a and miR-223-3p to suppress interleukin-1 receptor-associated kinase-1/transforming growth factor-β-activated kinase-1-tumor necrosis factor receptor-associated factor-6-nuclear factor kappa B → NOD-like receptor protein-3 signaling and reinforce anti-fibrotic responses (mothers against decapentaplegic homolog 2/3 modulation). Peroxisome proliferator-activated receptor γ activation by pioglitazone increases ADSC survival, migration, and vascular endothelial growth factor secretion, providing microenvironmental optimization for subsequent cell/EV therapy. At the insulin-signaling node ADSC effects (suppressor of cytokine signaling-3 ↓ and reduced serine-phosphorylated insulin receptor substrate-1) synergize with drug actions to restore phosphoinositide 3-kinase/protein kinase B/glucose transporter-4 translocation and adipose glucose uptake. These interactions are testable by paired adipose biopsies and serial EV-cargo profiling (e.g., miR-126/146a/223), together with functional readouts (flow-mediated dilation, estimated glomerular filtration rate slope, adipose peroxisome proliferator-activated receptor γ coactivator-1α/uncoupling protein-1, phosphorylated insulin receptor substrate-1). Solid arrows indicate activation/flow; T-bars or dashed lines indicate inhibition or context-dependent routes. IRAK1: Interleukin-1 receptor-associated kinase-1; TAK1: Transforming growth factor-β-activated kinase-1; TRAF6: Tumor necrosis factor receptor-associated factor-6; NF-κB: Nuclear factor kappa B; NLRP3: NOD-like receptor protein-3; PPARγ: Peroxisome proliferator-activated receptor γ; ADSC: Adipose-derived stem cell; EVs: Extracellular vesicles; AMPK: Adenosine monophosphate-activated protein kinase; SGLT-2i: Sodium-glucose cotransporter-2 inhibitor; VEGF: Vascular endothelial growth factor; PI3K: Phosphoinositide 3-kinase; Akt: Protein kinase B; miR: MicroRNA
